Reaction: a supercoiled duplex DNA + ATP = ADP + a single stranded DNA + phosphate
Not balanced or not checked.
Compounds:
- a supercoiled duplex DNA (MNXM21942; metacycM:Supercoiled-Duplex-DNAs)
- ATP (MNXM3; chebi:30616), C10H12N5O13P3, charge -4, SMILES NC1=NC=NC2=C1N=CN2[C@@H]1O[C@H](COP(=O)([O-])OP(=O)([O-])OP(=O)([O-])[O-])[C@@H](O)[C@H]1O
- ADP (MNXM40333; chebi:456216), C10H12N5O10P2, charge -3, SMILES NC1=NC=NC2=C1N=CN2[C@@H]1O[C@H](COP(=O)([O-])OP(=O)([O-])[O-])[C@@H](O)[C@H]1O
- a single stranded DNA (MNXM82158; metacycM:Single-Stranded-DNAs), C15H21O19P4*5, charge -4, SMILES [*]OP(=O)([O-])OC[C@H]1O[C@@H]([*])C[C@@H]1OP(=O)([O-])OC[C@H]1O[C@@H]([*])C[C@@H]1OP(=O)([O-])OC[C@H]1O[C@@H]([*])C[C@@H]1OP(=O)([O-])O[*]
- phosphate (MNXM9; chebi:43474), HO4P, charge -2, SMILES [H]OP(=O)([O-])[O-]

The same reaction in each source database:
- ModelSEED: ATP + Supercoiled-Duplex-DNAs = ADP + Phosphate + Single-Stranded-DNAs

Names: RXN0-4261.c

Source identifiers: ModelSEED rxn26076
MetaNetX MNXR177663
